DNAJB11: innate immunity interactions
Curated in InnateDB. Organism: Homo sapiens.

ADRB2 physically associates with DNAJB11 (physical association). coimmunoprecipitation, epithelial cell, embryonic kidney cell line, PMID 23798571